Target: SIX5
Organism: Homo sapiens
Identifier: Q8N196
Protein name: Homeobox protein SIX5

Regulation collected from pathway and interaction resources:
CTCF (Transcriptional repressor CTCF) induces transcription of SIX5 [PAZAR, TRRUST, DoRothEA confidence A; PMID 11479593]
Binding partners, no direction known: ATXN1 [HPRD, Lit-BM-17, SPIKE; PMID 16713569]; EYA3 [HPRD, SPIKE; PMID 10490620, 16713569]

Intercellular roles and location: intracellular